Isopentenyl diphosphate biosynthesis via DXP pathway in Elusimicrobium minutum (strain Pei191)

Class: Isoprenoid biosynthesis

Sub-pathway: isopentenyl diphosphate from 1-deoxy-D-xylulose 5-phosphate
Step 1 of 6: 1-deoxy-D-xylulose 5-phosphate reductoisomerase, gene dxr (Emin_0690), UniProt B2KCJ9, EC 1.1.1.267
  1-deoxy-D-xylulose 5-phosphate + NADPH + H(+) => 2-C-methyl-D-erythritol 4-phosphate + NADP(+) [RHEA:13717]
  Cofactors: Mg(2+), Mn(2+)
  Function: Catalyzes the NADPH-dependent rearrangement and reduction of 1-deoxy-D-xylulose-5-phosphate (DXP) to 2-C-methyl-D-erythritol 4-phosphate (MEP).
  Evidence for the pathway: by sequence model
